MNXR167352: protein O-mannose beta-1,4-N-acetylglucosaminyltransferase

Reaction: 3-O-(alpha-D-mannosyl)-L-threonyl-[protein] (MNXM1090672) + UDP-N-acetyl-alpha-D-glucosamine (MNXM1104529) = 3-O-(N-acetyl-beta-D-glucosaminyl-(1->4)-alpha-D-mannosyl)-L-threonyl-[protein] (MNXM1090679) + UDP (MNXM1102128)
Not balanced or not checked.
Compounds:
- 3-O-(alpha-D-mannosyl)-L-threonyl-[protein] (MNXM1090672; rheaG:13547)
- UDP-N-acetyl-alpha-D-glucosamine (MNXM1104529; chebi:57705), C17H25N3O17P2, charge -2, SMILES CC(=O)N[C@H]1[C@@H](OP(=O)([O-])OP(=O)([O-])OC[C@H]2O[C@@H](N3C=CC(=O)NC3=O)[C@H](O)[C@@H]2O)O[C@H](CO)[C@@H](O)[C@@H]1O
- 3-O-(N-acetyl-beta-D-glucosaminyl-(1->4)-alpha-D-mannosyl)-L-threonyl-[protein] (MNXM1090679; rheaG:13618)
- UDP (MNXM1102128; chebi:58223), C9H11N2O12P2, charge -3, SMILES O=C1C=CN([C@@H]2O[C@H](COP(=O)([O-])OP(=O)([O-])[O-])[C@@H](O)[C@H]2O)C(=O)N1
EC numbers: 2.4.1.312 (protein O-mannose beta-1,4-N-acetylglucosaminyltransferase)

The same reaction in each source database:
- Rhea 37663: 3-O-(alpha-D-mannosyl)-L-threonyl-[protein] + UDP-N-acetyl-alpha-D-glucosamine = 3-O-(N-acetyl-beta-D-glucosaminyl-(1->4)-alpha-D-mannosyl)-L-threonyl-[protein] + UDP + H(+)
